Cysteine Metabolism in Escherichia coli BL21(DE3)
Subsystem of iEC1356_Bl21DE3, a genome-scale metabolic model of Escherichia coli BL21(DE3). It holds 12 reactions and 24 genes.
The model file names no subsystems; reactions are grouped by the subsystem or pathway that their identifiers have in BiGG, VMH, KEGG or MetaCyc, so a group may be only a fragment of its pathway.

1. Alanyl aminopeptidase (cys-gly), EC 3.4.11.2, 3.4.13.18, 3.4.11.23, 3.4.11.1, 3.4.13.-
   Cys Gly + H2O → L-Cysteine + Glycine  (cytosol)
   Genes: ECD_RS01220 or ECD_RS04970 or ECD_RS21725 or ECD_RS12560
   Rhea 28786, 28785; KEGG R00899; MetaNetX MNXR95828

2. Cysteine Desulfhydrase, EC 4.4.1.28, 4.4.1.8, 4.4.1.1
   L-Cysteine + H2O → Hydrogen sulfide + Ammonium + Pyruvate  (cytosol)
   Genes: ECD_RS18760 or ECD_RS14990
   Rhea 24932, 24931; KEGG R00782; MetaNetX MNXR96994

3. Cysteine synthase, EC 2.5.1.47, 2.5.1.65
   O-Acetyl-L-serine + Hydrogen sulfide → Acetate + L-Cysteine + H+  (cytosol)
   Genes: ECD_RS12030 or ECD_RS12065
   Rhea 14829, 14831; KEGG R00897; MetaNetX MNXR97007

4. L-cysteine sulfinic acid desulfurase, EC 4.1.1.12, 4.4.1.1
   3-Sulfino-L-alanine + 2 H+ → L-Alanine + Sulfur dioxide  (cytosol)
   Genes: ECD_RS13875
   KEGG R00863; MetaNetX MNXR97008

5. 3-mercaptopyruvate sulfurtransferase, EC 2.8.1.2
   Hydrogen cyanide + Mercaptopyruvate → H+ + Pyruvate + Thiocyanate  (cytosol)
   Genes: ECD_RS12540
   Rhea 21741, 21740; KEGG R03106; MetaNetX MNXR138585

6. Sulfate adenyltransferase, EC 2.7.7.4
   ATP + GTP + H2O + Sulfate → Adenosine 5'-phosphosulfate + GDP + Phosphate + Diphosphate  (cytosol)
   Genes: ECD_RS13575 and ECD_RS13580
   MetaNetX MNXR104241

7. Adenylyl-sulfate kinase, EC 2.7.1.25
   Adenosine 5'-phosphosulfate + ATP → ADP + H+ + 3'-Phosphoadenylyl sulfate  (cytosol)
   Genes: ECD_RS13570
   Rhea 24155, 24152; KEGG R00509; MetaNetX MNXR95159

8. Phosphoadenylyl-sulfate reductase (thioredoxin), EC 1.8.4.8
   3'-Phosphoadenylyl sulfate + Reduced thioredoxin → 2 H+ + Adenosine 3',5'-bisphosphate + Sulfite + Oxidized thioredoxin  (cytosol)
   Genes: (ECD_RS13600 and ECD_RS12890) or (ECD_RS13600 and ECD_RS19125)
   KEGG R02021; MetaNetX MNXR102376

9. 3',5'-bisphosphate nucleotidase, EC 3.1.3.7, 3.1.3.97
   H2O + Adenosine 3',5'-bisphosphate → AMP + Phosphate  (cytosol)
   Genes: ECD_RS21520
   Rhea 10041, 10040; KEGG R00188; MetaNetX MNXR96321

10. Sulfite reductase (NADPH2), EC 1.8.1.2
   5 H+ + 3 NADPH + Sulfite → 3 H2O + Hydrogen sulfide + 3 NADP+  (cytosol)
   Genes: ECD_RS13605 and ECD_RS13610
   Rhea 13802, 13803; KEGG R00858; MetaNetX MNXR104650

11. Phosphoadenylyl-sulfate reductase (glutaredoxin), EC 1.8.4.8
   Glutaredoxin (reduced) + 3'-Phosphoadenylyl sulfate → Glutaredoxin (oxidized) + 2 H+ + Adenosine 3',5'-bisphosphate + Sulfite  (cytosol)
   Genes: (ECD_RS13600 and ECD_RS04540) or (ECD_RS13600 and ECD_RS05660) or (ECD_RS13600 and ECD_RS08520) or (ECD_RS13600 and ECD_RS18130)
   MetaNetX MNXR102377

12. Serine O-acetyltransferase, EC 2.3.1.30
   Acetyl-CoA + L-Serine ⇌ O-Acetyl-L-serine + CoA  (cytosol)
   Genes: ECD_RS18115
   Rhea 24560, 24563; KEGG R00586; MetaNetX MNXR104275

Genes: ECD_RS13570, ECD_RS01220, ECD_RS04970, ECD_RS21725, ECD_RS12560, ECD_RS21520, ECD_RS18760, ECD_RS14990, ECD_RS12030, ECD_RS12065, ECD_RS13875, ECD_RS12540, ECD_RS13600, ECD_RS12890, ECD_RS19125, ECD_RS13605, ECD_RS13610, ECD_RS13575, ECD_RS13580, ECD_RS18115, ECD_RS04540, ECD_RS05660, ECD_RS08520, ECD_RS18130